A lipid-related gene of Macaca mulatta (LIPID MAPS Proteome Database).

Together, these records describe PRMT7, protein arginine methyltransferase 7 (Macaca mulatta).